NPIPB9 (Homo sapiens): relations recorded in Comparative Toxicogenomics Database

NPIPB9 is affected by N(alpha)-methyl-L-tryptophan [PMID 31054353]; acrylamide [PMID 32763439]; aristolochic acid A [PMID 33212167]; ethylparaben [PMID 37690743].